EC 6.3.3.3: dethiobiotin synthase (BRENDA)
Reaction: ATP + 7,8-diaminononanoate + CO2 = ADP + phosphate + dethiobiotin
Class: Ligases > Forming carbon-nitrogen bonds > Cyclo-ligases
Synonyms: Synthetase, dethiobiotin, Desthiobiotin synthetase, Dethiobiotin synthetase, DTB synthetase, DTBS, Dethiobiotin synthase, BIO3, BioD, BioD1
BRENDA pathways: biotin biosynthesis
KEGG pathways: Biotin metabolism
MetaCyc pathways: biotin biosynthesis from 8-amino-7-oxononanoate I; biotin biosynthesis from 8-amino-7-oxononanoate II

Bower, S.; Perkins, J.B.; Yocum, R.R.; Howitt, C.L.; Rahaim, P.; Pero, J. Cloning, sequencing, and characterization of the Bacillus subtilis biotin biosynthetic operon (1996), J. Bacteriol., 178, 4122-4130.
Organisms: Bacillus subtilis, Bacillus subtilis IAM 1193
Substrates and products: ATP + 7,8-diaminononanoate + CO2 -> ADP + phosphate + dethiobiotin [Bacillus subtilis, Bacillus subtilis IAM 1193]
Cloning: cloning of the biotin biosynthetic operon [Bacillus subtilis]

Izumi, Y.; Kano, Y.; Inagaki, K.; Kawase, N.; Tani, Y.; Yamada, H. Characterization of biotin biosynthetic enzymes of Bacillus sphaericus: a dethiobiotin producing bacterium (1981), Agric. Biol. Chem., 45, 1983-1989.
Organisms: Alcaligenes faecalis, Bacillus roseus, Corynebacterium glutamicum, Escherichia coli, Klebsiella aerogenes, Klebsiella pneumoniae, Lipomyces starkeyi, Lysinibacillus sphaericus, Priestia megaterium, Pseudomonas taetrolens, Rhodotorula glutinis, Saccharomyces kloeckerianus, Sporidiobolus salmonicolor, Sporobolomyces coprophilus, Lysinibacillus sphaericus IFO 3525
Substrates and products: ADP + 7,8-diaminononanoate + CO2 -> AMP + phosphate + dethiobiotin (5% of the activity relative to ATP) [Lysinibacillus sphaericus, Lysinibacillus sphaericus IFO 3525]; ATP + 7,8-diaminononanoate + CO2 -> ADP + phosphate + dethiobiotin [Alcaligenes faecalis, Escherichia coli, Priestia megaterium, Lysinibacillus sphaericus, Klebsiella aerogenes, Saccharomyces kloeckerianus, Lipomyces starkeyi, Sporidiobolus salmonicolor, Sporobolomyces coprophilus, Rhodotorula glutinis, Klebsiella pneumoniae, Bacillus roseus, Corynebacterium glutamicum, Pseudomonas taetrolens, Lysinibacillus sphaericus IFO 3525]; ATP + 7,8-diaminononanoate + CO2 -> ADP + phosphate + dethiobiotin (CO2 in form of HCO3-) [Lysinibacillus sphaericus, Lysinibacillus sphaericus IFO 3525]; ITP + 7,8-diaminononanoate + CO2 -> IDP + phosphate + dethiobiotin (8.6% of the activity relative to ATP) [Lysinibacillus sphaericus, Lysinibacillus sphaericus IFO 3525]; UTP + 7,8-diaminononanoate + CO2 -> UDP + phosphate + dethiobiotin (7% of the activity relative to ATP) [Lysinibacillus sphaericus, Lysinibacillus sphaericus IFO 3525]
Metals and ions: Mg2+ (required) [Escherichia coli, Lysinibacillus sphaericus]; Mg2+ (Km: 40 mM MgCl2) [Lysinibacillus sphaericus]
Inhibitors (-): Ag+ (1 mM, 100% inhibition) [Lysinibacillus sphaericus]; Cd2+ (1 mM, 70% inhibition) [Lysinibacillus sphaericus]; Co2+ (1 mM, 35% inhibition) [Lysinibacillus sphaericus]; Cu2+ (1 mM, 100% inhibition) [Lysinibacillus sphaericus]; Hg2+ (1 mM, 100% inhibition) [Lysinibacillus sphaericus]; Ni2+ (1 mM, 80% inhibition) [Lysinibacillus sphaericus]
KM: 0.045 mM for 7,8-diaminononanoate [Lysinibacillus sphaericus]; 0.42 mM for ATP [Lysinibacillus sphaericus]; 10 mM for CO2 [Lysinibacillus sphaericus]; 40 mM for MgCl2 [Lysinibacillus sphaericus]
pH optimum: 7.5 [Lysinibacillus sphaericus]
Temperature optimum: 40 °C [Lysinibacillus sphaericus]

Eisenberg, M.A.; Krell, K. Dethiobiotin synthetase (1979), Methods Enzymol., 62, 348-352.
Organisms: Escherichia coli
Substrates and products: ATP + 7,8-diaminononanoate + CO2 -> ADP + phosphate + dethiobiotin; ATP + 7,8-diaminononanoate + CO2 -> ADP + phosphate + dethiobiotin (CO2 in form of HCO3-); ATP + diaminobiotin + CO2 -> ADP + phosphate + biotin; CTP + 7,8-diaminononanoate + CO2 -> CDP + phosphate + dethiobiotin (50% of the activity relative to ATP)
Metals and ions: Mg2+ (required)
Inhibitors (-): ADP (competitive to ATP); dethiobiotin (10 mM, 30% inhibition)
KM: 0.0013 mM for 7,8-diaminononanoate; 0.005 mM for ATP; 0.6 mM for Mg2+; 3.4 mM for CO2
Subunits: dimer (2 * 24500, SDS-PAGE)
Molecular weight: 24500 Da (2 * 24500, SDS-PAGE); 42000 Da (gel filtration)
Storage: -20°C, 90% loss of activity after 24 h; 4°C, stable for about 2 weeks

Izumi, Y.; Tani, Y.; Ogata, K. Microbiological biosynthesis of biotin (1979), Methods Enzymol., 62, 326-338.
Organisms: Pseudomonas graveolens
Substrates and products: ATP + 7,8-diaminononanoate + CO2 -> ADP + phosphate + dethiobiotin; ATP + diaminobiotin + CO2 -> ADP + phosphate + biotin; CTP + 7,8-diaminononanoate + CO2 -> CDP + phosphate + dethiobiotin; GTP + 7,8-diaminononanoate + CO2 -> GDP + phosphate + dethiobiotin; ITP + 7,8-diaminononanoate + CO2 -> IDP + phosphate + dethiobiotin; UTP + 7,8-diaminononanoate + CO2 -> UDP + phosphate + dethiobiotin
Metals and ions: Fe2+ (71-91% of the activity relative to Mg2+); Mg2+ (required); Mn2+ (95-136% of the activity relative to Mg2+)
Inhibitors (-): 1,10-phenanthroline; 2,2'-dipyridyl; 7,8-diaminononanoate (competitive to diaminobiotin); ADP (competitive to ATP); Diaminobiotin (competitive to 7,8-diaminononanoate); EDTA
pH optimum: 7-8
Temperature optimum: 50-55 °C

Yang, H.C.; Tani, Y.; Ogata, K. Synthesis of biotin vitamers from biotin diaminocarboxylic acid or 7,8-diaminopelargonic acid by a purified enzyme of Pseudomonas graveolens (1970), Agric. Biol. Chem., 34, 1748-1750.
Organisms: Pseudomonas graveolens
Substrates and products: ATP + 7,8-diaminononanoate + CO2 -> ADP + phosphate + dethiobiotin; ATP + diaminobiotin + CO2 -> ADP + phosphate + biotin

Krell, K.; Eisenberg, M.A. The purification and properties of dethiobiotin synthetase (1970), J. Biol. Chem., 245, 6558-6566.
Organisms: Escherichia coli
Substrates and products: ATP + 7,8-diaminononanoate + CO2 -> ADP + phosphate + dethiobiotin; ATP + 7,8-diaminononanoate + CO2 -> ADP + phosphate + dethiobiotin (CO2 in form of HCO3-); ATP + diaminobiotin + CO2 -> ADP + phosphate + biotin (37% of the activity relative to 7,8-diaminononanoate); CTP + 7,8-diaminononanoate + CO2 -> CDP + phosphate + dethiobiotin
KM: 0.0013 mM for 7,8-diaminononanoate; 0.005 mM for ATP; 0.6 mM for Mg2+; 3.4 mM for CO2
Subunits: dimer
Molecular weight: 42000 Da (gel filtration)

Cheeseman, P.; Pai, C.H. Partial purification and properties of D-desthiobiotin synthetase from Escherichia coli (1970), J. Bacteriol., 104, 726-733.
Organisms: Escherichia coli
Substrates and products: ATP + 7,8-diaminononanoate + CO2 -> ADP + phosphate + dethiobiotin
Inhibitors (-): ADP; AMP
Specific activity: 0.002 µmol/min/mg
Purification: partial

Alexeev, D.; Bury, S.M.; Boys, C.W.G.; Turner, M.A.; Sawyer, L.; Ramsey, A.J.; Baxter, H.C.; Baxter, R.L. Sequence and crystallization of Escherichia coli dethiobiotin synthetase, the penultimate enzyme of biotin biosynthesis (1994), J. Mol. Biol., 235, 774-776.
Organisms: Escherichia coli
Natural substrates and products: ATP + 7,8-diaminononanoate + CO2 -> ? (penultimate enzyme of biotin biosynthesis)
Substrates and products: ATP + 7,8-diaminononanoate + CO2 -> ADP + phosphate + dethiobiotin
Cloning: overexpression in Escherichia coli

Gibson, K.J.; Lorimer, G.H.; Rendina, A.R.; Taylor, W.S.; Cohen, G.; Gatenby, A.A.; Payne, W.G.; Roe, D.C.; Lockett, B.A.; Nudelman, A.; Marcovici, D.; Nachum, A.; Wexler, B.A.; Marsilii, E.L.; Turner, I.M.; Laurie, D.H.; Kalbach, C.E.; Chi, H. Dethiobiotin synthetase: the carbonylation of 7,8-diaminononanoic acid proceeds regiospecifically via the N7-carbamate (1995), Biochemistry, 34, 10976-10984.
Organisms: Escherichia coli
Reaction and mechanism: ATP + 7,8-diaminononanoate + CO2 = ADP + phosphate + dethiobiotin (the carbonylation of 7,8-diaminononanoic acid proceeds regiospecifically via the N7-carbamate)
Natural substrates and products: ATP + 7,8-diaminononanoate + CO2 -> ? (penultimate enzyme of biotin biosynthesis)
Substrates and products: ATP + 7,8-diaminononanoate + CO2 -> ADP + phosphate + dethiobiotin

Sakurai, N.; Akatsuka, H.; Kawai, E.; Imai, Y.; Komatsubara, S. Complete sequence and organization of the Serratia marcescens biotin operon (1996), Microbiology, 142, 3295-3303.
Organisms: Serratia marcescens
Substrates and products: ATP + 7,8-diaminononanoate + CO2 -> ADP + phosphate + dethiobiotin
Subunits: x * 25000, calculation from nucleotide sequence
Molecular weight: 25000 Da (x * 25000, calculation from nucleotide sequence)

Schneider, G.; Lindqvist, Y. Structure of ATP-dependent carboxylase, dethiobiotin synthase (1997), Methods Enzymol., 279, 376-385.
Organisms: Escherichia coli
Reaction and mechanism: ATP + 7,8-diaminononanoate + CO2 = ADP + phosphate + dethiobiotin (the carbonylation of 7,8-diaminononanoic acid proceeds regiospecifically via the N7-carbamate)
Natural substrates and products: ATP + 7,8-diaminononanoate + CO2 -> ? (penultimate enzyme of biotin biosynthesis)
Substrates and products: ATP + 7,8-diaminononanoate + CO2 -> ADP + phosphate + dethiobiotin

Sakurai, N.; Imai, Y.; Masuda, M.; Komatsubara, S.; Tosa, T. Construction of a biotin-overproducing strain of Serratia marcescens (1993), Appl. Environ. Microbiol., 59, 2857-2863.
Organisms: Serratia marcescens
Protein: D-biotin-overproducing strain
Substrates and products: ATP + 7,8-diaminononanoate + CO2 -> ADP + phosphate + dethiobiotin

Wu, C.H.; Bao, Y.Y.; Shao, C.P.; Shiuan, D. Molecular cloning and nucleotide sequencing of bioF (7-keto-8-amino pelargonic acid synthetase), bioC and bioD (dethiobiotin synthetase) genes of Erwinia herbicola (1997), Biochem. Mol. Biol. Int., 41, 311-315.
Organisms: Pantoea agglomerans
Substrates and products: ATP + 7,8-diaminononanoate + CO2 -> ADP + phosphate + dethiobiotin
Cloning: nucleotide sequence

Alexeev, D.; Baxter, R.L.; Smekal, O.; Sawyer, L. Substrate binding and carboxylation by dethiobiotin synthetase - a kinetic and X-ray study (1995), Curr. Biol., 3, 1207-1215.
Organisms: Escherichia coli
Reaction and mechanism: ATP + 7,8-diaminononanoate + CO2 = ADP + phosphate + dethiobiotin (mechanistic model in which binding of Mg2+ and the triphosphate element of ATP to the enzyme creates the appropriate geometry for substrate 7,8-diaminononanoate-binding and carbamate formation)
Natural substrates and products: ATP + 7,8-diaminononanoate + CO2 -> ? (penultimate enzyme of biotin biosynthesis)
Substrates and products: ATP + 7,8-diaminononanoate + CO2 -> ADP + phosphate + dethiobiotin
Metals and ions: Mg2+ (essential cofactor for both substrate binding and carbamate formation)

Huang, W.; Lindqvist, Y.; Schneider, G.; Gibson, K.J.; Flint, D.; Lorimer, G. Crystal structure of an ATP-dependent carboxylase, dethiobiotin synthetase, at 1.65 A resolution (1994), Structure, 2, 407-414.
Organisms: Escherichia coli
Substrates and products: ATP + 7,8-diaminononanoate + CO2 -> ADP + phosphate + dethiobiotin
Crystal structure: at 1.65 A resolution

Baxter, R.L.; Baxter, H.C. The mechanism of Escherichia coli dethiobiotin synthetase - a closure of the ureido ring of dethiobiotin involves formation of a carbamic-phosphate mixed anhydride (1994), J. Chem. Soc. Chem. Commun., 1994, 759-760.
Organisms: Escherichia coli
Reaction and mechanism: ATP + 7,8-diaminononanoate + CO2 = ADP + phosphate + dethiobiotin (the final intermediate is the phosphoric acid anhydride of the carbamate)
Substrates and products: ATP + 7,8-diaminononanoate + CO2 -> ADP + phosphate + dethiobiotin

Baxter, R.L.; Ramsey, A.J.; MxIver, L.A.; Baxter, H.C. Mechanism of dethiobiotin synthetase - characterization of the 8-aminocarbamate of (7R,8S)-7,8-diaminononanoate as an enzyme-bound intermediate (1994), J. Chem. Soc. Chem. Commun., 1994, 559-560.
Organisms: Escherichia coli
Reaction and mechanism: ATP + 7,8-diaminononanoate + CO2 = ADP + phosphate + dethiobiotin (8-aminocarbamate of (7R,8S)-7,8 diaminononanoate is an enzyme-bound intermediate)
Substrates and products: ATP + 7,8-diaminononanoate + CO2 -> ADP + phosphate + dethiobiotin

Yang, G.; Sandalova, T.; Lohman, K.; Lindqvist, Y.; Rendina, A.R. Active site mutants of the Escherichia coli dethiobiotin synthetase: effects of mutations on enzyme catalytic and structural properties (1997), Biochemistry, 36, 4751-4760.
Organisms: Escherichia coli
Protein: active site mutant enzymes: T11V, E12A, E12D, K15Q, K37L, K37Q, K37R, S41A, S41C, overproduced in Escherichia coli strain lacking a functional endogenous DTBS
Substrates and products: ATP + 7,8-diaminononanoate + CO2 -> ADP + phosphate + dethiobiotin
Variants: T11V (active site mutant enzymes: T11V, E12A, E12D, K15Q, K37L, K37Q, K37R, S41A, S41C, T11V mutant shows a 24000fold increase in the Km for ATP with little or no change in the Km for 7,8-diaminononanoate and in turnover number. Mutants E12A and E12D show wild-type activity with slightly elevated turnover numbers. Unlike wild-type enzyme mutant enzyme E12A has the same apparent Km at subsaturating and saturating ATP concentrations. Mutant enzymes K15Q, K37Q, and K37R have no catalytic activity. Mutant enzymes S41A and S41C have the same turnover number as the wild-type enzyme and a moderate increase in Km for ATP and 7,8-diaminononanoate)
Crystal structure: X-ray crystallographic studies of the mutant enzymes S41A, S41C, K37Q, and K37L, show that the crystals are essentially isomorphous to that of the wild-type DTBS
Purification: active site mutant enzymes: T11V, E12A, E12D, K15Q, K37L, K37Q, K37R, S41A, S41C, overproduced in Escherichia coli

Hatakeyama, K.; Hohama, K.; Vertes, A.A.; Kobayashi, M.; Kurusu, Y.; Yukawa, H. Genomic organization of the biotin biosynthetic genes of coryneform bacteria: cloning and sequencing of the bioA-bioD genes from Brevibacterium flavum (1993), DNA Seq., 4, 177-184.
Organisms: [Brevibacterium] flavum
Substrates and products: ATP + 7,8-diaminononanoate + CO2 -> ADP + phosphate + dethiobiotin

Gloeckler, R.; Ohsawa, I.; Speck, D.; Ledoux, C.; Bernard, S.; Zinsius, M.; Velleval, D.; Kisou, T.; Kamogawa, K.; Lemoine, Y. Cloning and characterization of the Bacillus sphaericus genes controlling the bioconversion of pimelate into dethiobiotin (1990), Gene, 87, 63-70.
Organisms: Lysinibacillus sphaericus
Substrates and products: ATP + 7,8-diaminononanoate + CO2 -> ADP + phosphate + dethiobiotin

Huang, W.; Jia, J.; Gibson, K.J.; Taylor, W.S.; Rendina, A.R.; Schneider, G.; Lindqvist, Y. Mechanism of an ATP-dependent carboxylase, dethiobiotin synthetase, based on crystallographic studies of complexes with substrates and a reaction intermediate (1995), Biochemistry, 34, 10985-10995.
Organisms: Escherichia coli
Substrates and products: ATP + 7,8-diaminononanoate + CO2 -> ADP + phosphate + dethiobiotin
Crystal structure: crystallographic studies of complexes with substrates and a reaction intermediate

Sandalova, T.; Schneider, G.; Kack, H.; Lindqvist, Y. Structure of dethiobiotin synthetase at 0.97 A resolution (1999), Acta Crystallogr. Sect. D, 55, 610-624.
Organisms: Escherichia coli
Natural substrates and products: ATP + 7,8-diaminononanoate + CO2; comment, then products: penultimate step in biotin biosynthesis ADP + phosphate + dethiobiotin
Substrates and products: ATP + 7,8-diaminononanoate + CO2 -> ADP + phosphate + dethiobiotin; ATP + 7,8-diaminononanoate + CO2 penultimate step in biotin biosynthesis; products: ADP + phosphate + dethiobiotin
Crystal structure: hanging-drop vapor diffusion, precipitant polyethylene glycol 8000, 100 mM cacodylate, pH 6.5, 200 mM magnesium acetate, crystals diffract to 0.97 A
Names used: DTBS

Kack, H.; Sandmark, J.; Gibson, K.J.; Schneider, G.; Lindqvist, Y. Crystal structure of two quaternary complexes of dethiobiotin synthetase, enzyme-MgADP-AlF3-diaminopelargonic acid and enzyme-MgADP-dethiobiotin-phosphate; implications for catalysis (1998), Protein Sci., 7, 2560-2566.
Organisms: Escherichia coli
Natural substrates and products: ATP + 7,8-diaminononanoate + CO2 -> ADP + phosphate + dethiobiotin (penultimate step in biotin biosynthesis)
Substrates and products: ATP + 7,8-diaminononanoate + CO2 -> ADP + phosphate + dethiobiotin
Crystal structure: hanging-drop vapor diffusion, 0.005 ml of well solution containing 100 mM magnesium acetate or MgCl2, 9-11% polyethylene glycol 8000 and 100 mM cacodylate, pH 6.5 are mixed with 0.002 ml protein solution containing 30 mg/ml DTBS, crystals grow within a week at 20°C, crystals of DTBS complexed with diaminopelargonic acid-MgADP-AlF3 and with dethiobiotin-MgADP-phosphate, crystals diffract to 1.8 A
Names used: DTBS

Alexeev, D.; Baxter, R.L.; Campopiano, D.J.; McAlpine, R.S.; McIver, L.; Sawyer, L. Rational design of an inhibitor of dethiobiotin synthetase; interaction of 6-hydroxypyrimidin-4(3H)-one with the adenine base binding site (1998), Tetrahedron, 54, 15891-15898.
Organisms: Escherichia coli
Natural substrates and products: ATP + 7,8-diaminononanoate + CO2 -> ADP + phosphate + dethiobiotin (penultimate step in biotin biosynthesis)
Substrates and products: ATP + 7,8-diaminononanoate + CO2 -> ADP + phosphate + dethiobiotin
Inhibitors (-): 6-hydroxypyrimidin-4(3H)-one (competitive inhibition); adenine; AMP-PNP
Ki: 0.05 mM for AMP-PNP (25°C, pH 7.8); 2.2 mM for adenine (25°C, pH 7.8); 11.2 mM for 6-hydroxypyrimidin-4(3H)-one (25°C, pH 7.8)
Crystal structure: crystals are grown from ammonium sulfate, crystals are soaked in the crystallisation-well solution plus 50 mM 6-hydroxypyrimidin-4(3H)-one for 1 hour, 6-hydroxypyrimidin-4(3H)-one is embedded in the base binding pocket of DTBS
Purification: recombinant DTBS, ammonium sulfate, Sephacryl S-200, Q-Sepharose
Names used: DTBS

Muralla, R.; Chen, E.; Sweeney, C.; Gray, J.A.; Dickerman, A.; Nikolau, B.J.; Meinke, D. A bifunctional locus (BIO3-BIO1) required for biotin biosynthesis in Arabidopsis (2008), Plant Physiol., 146, 60-73.
Organisms: Arabidopsis thaliana
Protein: BIO3-BIO1 (B0F481) (BIO3; gene bio3)
Natural substrates and products: ATP + 7,8-diaminononanoate + CO2; comment, then products: third step in the biosynthesis of biotin, overview ADP + phosphate + dethiobiotin
Substrates and products: ATP + 7,8-diaminononanoate + CO2 -> ADP + phosphate + dethiobiotin; ATP + 7,8-diaminononanoate + CO2 third step in the biosynthesis of biotin, overview; products: ADP + phosphate + dethiobiotin
Cofactors: ATP
Metals and ions: Mg2+
Localisation: mitochondrion BIO3 protein contains an N-terminal sequence that is predicted to target the protein to mitochondria
Source tissue: embryo; seedling
Variants: construction of bio3 insertion mutants, which have a similar phenotype to the bio1 and bio2 auxotrophs identified using forward genetic screens for arrested embryos rescued on enriched nutrient medium. Genes bio3 and bio1 mutants define a single genetic complementation group, separate BIO3 and BIO1 transcripts and two different types of chimeric BIO3-BIO1 transcripts are produced. One of the fused transcripts is monocistronic and encodes a bifunctional fusion protein. A splice variant is bicistronic, with distinct but overlapping reading frames. Dual functionality of the monocistronic transcript is confirmed by complementing the orthologous auxotrophs of Escherichia coli strain. Allelism between bio1 and bio3 heterozygotes and phenotypes, overview
Cloning: gene bio3, alleles bio1-3, bio2-3, and bio3-3, DNA and amino acid sequence determination and analysis and genotyping, encoded with gene bio1 in a bifunctional locus that catalyzes two sequential reactions in the same metabolic pathway via differential splicing, separate BIO3 and BIO1 transcripts and two different types of chimeric BIO3-BIO1 transcripts are produced. One of the fused transcripts is monocistronic and encodes a bifunctional fusion protein. A splice variant is bicistronic, with distinct but overlapping reading frames, overview
Names used: BIO3; Dethiobiotin synthetase

Dey, S.; Lane, J.M.; Lee, R.E.; Rubin, E.J.; Sacchettini, J.C. Structural characterization of the Mycobacterium tuberculosis biotin biosynthesis enzymes 7,8-diaminopelargonic acid synthase and dethiobiotin synthetase (2010), Biochemistry, 49, 6746-6760.
Organisms: Mycobacterium tuberculosis
Reaction and mechanism: ATP + 7,8-diaminononanoate + CO2 = ADP + phosphate + dethiobiotin (enzyme reaction involves three steps: carbamylation of theN7 position of 7,8-diaminononanoate, formation of a carbamate-phosphoric anhydride intermediate, and, closure of the ureido ring to form dethiobiotin and release of the inorganic phosphate)
Substrates and products: ATP + 7,8-diaminononanoate + CO2 -> ADP + phosphate + dethiobiotin
KM: 0.002 mM for 7,8-diaminononanoate (pH 7.5, temperature not specified in the publication); 0.029 mM for ATP (pH 7.5, temperature not specified in the publication)
Crystal structure: in complexes with the substrate 7,8-diaminopelargonic acid or ADP and the product dethiobiotin, up to 1.85 A resolution.
Cloning: expression in Escherichia coli

Salaemae, W.; Yap, M.Y.; Wegener, K.L.; Booker, G.W.; Wilce, M.C.; Polyak, S.W. Nucleotide triphosphate promiscuity in Mycobacterium tuberculosis dethiobiotin synthetase (2015), Tuberculosis, 95, 259-266 .
Organisms: Escherichia coli, Mycobacterium tuberculosis, Mycobacterium tuberculosis H37Rv
Protein: bioD1 (P13000) [Escherichia coli]; bioD (P9WPQ5) [Mycobacterium tuberculosis, Mycobacterium tuberculosis H37Rv]
Substrates and products: ATP + (7R,8S)-7,8-diaminopelargonic acid + NaHCO3 -> ADP + phosphate + dethiobiotin + Na+ + OH- [Mycobacterium tuberculosis, Escherichia coli, Mycobacterium tuberculosis H37Rv]; CTP + (7R,8S)-7,8-diaminopelargonic acid + NaHCO3 -> CDP + phosphate + dethiobiotin + Na+ + OH- [Mycobacterium tuberculosis, Escherichia coli, Mycobacterium tuberculosis H37Rv]; GTP + (7R,8S)-7,8-diaminopelargonic acid + NaHCO3 -> GDP + phosphate + dethiobiotin + Na+ + OH- [Mycobacterium tuberculosis, Escherichia coli, Mycobacterium tuberculosis H37Rv]; ITP + (7R,8S)-7,8-diaminopelargonic acid + NaHCO3 -> IDP + phosphate + dethiobiotin + Na+ + OH- [Mycobacterium tuberculosis, Escherichia coli, Mycobacterium tuberculosis H37Rv]; TTP + (7R,8S)-7,8-diaminopelargonic acid + NaHCO3 -> TDP + phosphate + dethiobiotin + Na+ + OH- [Mycobacterium tuberculosis, Escherichia coli, Mycobacterium tuberculosis H37Rv]; UTP + (7R,8S)-7,8-diaminopelargonic acid + NaHCO3 -> UDP + phosphate + dethiobiotin + Na+ + OH- [Mycobacterium tuberculosis, Escherichia coli]
Inhibitors (-): ATP [Escherichia coli, Mycobacterium tuberculosis]; CTP [Escherichia coli, Mycobacterium tuberculosis]; GTP [Escherichia coli, Mycobacterium tuberculosis]; ITP [Mycobacterium tuberculosis]; TTP [Mycobacterium tuberculosis]; UTP [Mycobacterium tuberculosis]
IC50: 0.054 mM for CTP (wild-type, pH 7.5, 37°C) [Mycobacterium tuberculosis]; 0.349 mM for ATP (wild-type, pH 7.5, 37°C) [Mycobacterium tuberculosis]; 0.437 mM for ATP (wild-type, pH 7.5, 37°C) [Escherichia coli]; 0.52 mM for ITP (wild-type, pH 7.5, 37°C) [Mycobacterium tuberculosis]; 0.597 mM for GTP (wild-type, pH 7.5, 37°C) [Mycobacterium tuberculosis]; 0.622 mM for TTP (wild-type, pH 7.5, 37°C) [Mycobacterium tuberculosis]; 0.634 mM for UTP (wild-type, pH 7.5, 37°C) [Mycobacterium tuberculosis]; 2 mM for GTP (above 2.0, wild-type, pH 7.5, 37°C) [Escherichia coli]; 5.752 mM for CTP (wild-type, pH 7.5, 37°C) [Escherichia coli]
KM: 0.01 mM for ATP (wild-type, pH 7.5, 37°C) [Escherichia coli]; 0.012 mM for ATP (mutant N175A, pH 7.5, 37°C) [Escherichia coli]; 0.015 mM for (7R,8S)-7,8-diaminopelargonic acid (wild-type, pH 7.5, 37°C) [Escherichia coli]; 0.015 mM for (7R,8S)-7,8-diaminopelargonic acid (mutant G169N, pH 7.5, 37°C) [Mycobacterium tuberculosis]; 0.017 mM for ATP (mutant N175G, pH 7.5, 37°C) [Escherichia coli]; 0.018 mM for ITP (wild-type, pH 7.5, 37°C) [Mycobacterium tuberculosis]; 0.018 mM for (7R,8S)-7,8-diaminopelargonic acid (mutant N175G, pH 7.5, 37°C) [Escherichia coli]; 0.019 mM for (7R,8S)-7,8-diaminopelargonic acid (mutant N175A, pH 7.5, 37°C) [Escherichia coli]; 0.022 mM for ATP (mutant G169N, pH 7.5, 37°C) [Mycobacterium tuberculosis]; 0.023 mM for TTP (wild-type, pH 7.5, 37°C) [Mycobacterium tuberculosis]; 0.025 mM for CTP (wild-type, pH 7.5, 37°C) [Mycobacterium tuberculosis]; 0.026 mM for GTP (wild-type, pH 7.5, 37°C) [Mycobacterium tuberculosis]; 0.026 mM for UTP (wild-type, pH 7.5, 37°C) [Mycobacterium tuberculosis]; 0.03 mM for ATP (wild-type, pH 7.5, 37°C) [Mycobacterium tuberculosis]; 0.03 mM for (7R,8S)-7,8-diaminopelargonic acid (wild-type, pH 7.5, 37°C) [Mycobacterium tuberculosis]; 0.045 mM for CTP (mutant G169N, pH 7.5, 37°C) [Mycobacterium tuberculosis]; 0.101 mM for GTP (mutant G169N, pH 7.5, 37°C) [Mycobacterium tuberculosis]; 0.384 mM for NaHCO3 (mutant N175G, pH 7.5, 37°C) [Escherichia coli]; 0.391 mM for CTP (mutant N175A, pH 7.5, 37°C) [Escherichia coli]; 0.43 mM for NaHCO3 (mutant N175A, pH 7.5, 37°C) [Escherichia coli]; 0.6 mM for NaHCO3 (wild-type, pH 7.5, 37°C) [Escherichia coli]; 0.869 mM for CTP (mutant N175G, pH 7.5, 37°C) [Escherichia coli]; 1.09 mM for CTP (wild-type, pH 7.5, 37°C) [Escherichia coli]; 1.09 mM for GTP (mutant N175A, pH 7.5, 37°C) [Escherichia coli]; 1.387 mM for GTP (mutant N175G, pH 7.5, 37°C) [Escherichia coli]; 1.56 mM for GTP (wild-type, pH 7.5, 37°C) [Escherichia coli]; 3.074 mM for NaHCO3 (wild-type, pH 7.5, 37°C) [Mycobacterium tuberculosis]; 10.385 mM for NaHCO3 (mutant G169N, pH 7.5, 37°C) [Mycobacterium tuberculosis]
kcat: 0.9 s-1 for (7R,8S)-7,8-diaminopelargonic acid (mutant G169N, pH 7.5, 37°C) [Mycobacterium tuberculosis]; 0.9 s-1 for (7R,8S)-7,8-diaminopelargonic acid (mutant N175A, pH 7.5, 37°C) [Escherichia coli]; 1 s-1 for CTP (mutant G169N, pH 7.5, 37°C) [Mycobacterium tuberculosis]; 1.2 s-1 for GTP (mutant G169N, pH 7.5, 37°C) [Mycobacterium tuberculosis]; 1.3 s-1 for ATP (mutant G169N, pH 7.5, 37°C) [Mycobacterium tuberculosis]; 1.7 s-1 for NaHCO3 (mutant G169N, pH 7.5, 37°C) [Mycobacterium tuberculosis]; 9.9 s-1 for NaHCO3 (wild-type, pH 7.5, 37°C) [Mycobacterium tuberculosis]; 10.2 s-1 for ITP (wild-type, pH 7.5, 37°C) [Mycobacterium tuberculosis]; 11.1 s-1 for GTP (wild-type, pH 7.5, 37°C) [Mycobacterium tuberculosis]; 11.4 s-1 for UTP (wild-type, pH 7.5, 37°C) [Mycobacterium tuberculosis]; 11.7 s-1 for ATP (wild-type, pH 7.5, 37°C) [Mycobacterium tuberculosis]; 11.8 s-1 for TTP (wild-type, pH 7.5, 37°C) [Mycobacterium tuberculosis]; 13.3 s-1 for (7R,8S)-7,8-diaminopelargonic acid (wild-type, pH 7.5, 37°C) [Mycobacterium tuberculosis]; 15.2 s-1 for CTP (wild-type, pH 7.5, 37°C) [Mycobacterium tuberculosis]; 15.4 s-1 for NaHCO3 (mutant N175G, pH 7.5, 37°C) [Escherichia coli]; 16.2 s-1 for NaHCO3 (mutant N175A, pH 7.5, 37°C) [Escherichia coli]; 16.3 s-1 for GTP (mutant N175G, pH 7.5, 37°C) [Escherichia coli]; 18.1 s-1 for ATP (mutant N175A, pH 7.5, 37°C) [Escherichia coli]; 18.3 s-1 for GTP (mutant N175A, pH 7.5, 37°C) [Escherichia coli]; 19.1 s-1 for CTP (mutant N175A, pH 7.5, 37°C) [Escherichia coli]; 19.6 s-1 for CTP (mutant N175G, pH 7.5, 37°C) [Escherichia coli]; 23.2 s-1 for (7R,8S)-7,8-diaminopelargonic acid (mutant N175G, pH 7.5, 37°C) [Escherichia coli]; 23.6 s-1 for ATP (mutant N175G, pH 7.5, 37°C) [Escherichia coli]; 28.1 s-1 for CTP (wild-type, pH 7.5, 37°C) [Escherichia coli]; 29 s-1 for GTP (wild-type, pH 7.5, 37°C) [Escherichia coli]; 38.4 s-1 for NaHCO3 (wild-type, pH 7.5, 37°C) [Escherichia coli]; 38.6 s-1 for ATP (wild-type, pH 7.5, 37°C) [Escherichia coli]; 49 s-1 for (7R,8S)-7,8-diaminopelargonic acid (wild-type, pH 7.5, 37°C) [Escherichia coli]
Variants: G169N (Km value for (7R, 8S)-7,8-diaminopelargonic acid similar to wild-type, 3fold increase in Km value for carbonate) [Mycobacterium tuberculosis]; N175A (2.7fold decrease in Km value for CTP) [Escherichia coli]; N175G (no significant effects on Km value for ATP, CTP) [Escherichia coli]
Subunits: x * 23500, SDS-PAGE [Mycobacterium tuberculosis, Escherichia coli]
Crystal structure: in complex with CTP, to 2.3 A resolution. The nucleoside base is stabilized in its pocket through hydrogen-bonding interactions with the protein backbone, rather than amino acid side chains. DTBS could utilise ATP, CTP, GTP, ITP, TTP, or UTP with similar Km and kcat values [Mycobacterium tuberculosis, Escherichia coli]
Names used: BioD [Mycobacterium tuberculosis]; BioD1 [Escherichia coli]; DTBS [Mycobacterium tuberculosis]